Methoxychlor
Bos taurus, Comparative Toxicogenomics Database, MeSH D008731

Methoxychlor binds to protein:
- ALB (PMID 21604782)

Interactions in context:
- Cholesterol inhibits the reaction [Methoxychlor results in decreased activity of CYP11A1 protein] (PMID 8431464)
- Methoxychlor binds to and results in decreased activity of CYP11A1 protein (PMID 8431464)
